KRAS as a Modulator of the Inflammatory Tumor Microenvironment: Therapeutic Implications
KRAS as a Modulator of the Inflammatory Tumor Microenvironment: Therapeutic Implications. Flávia Pereira, et al. Cells. 2022 Feb;11(3):398. PMC8833974, F5

Strategies to target KRAS mutations. Several therapies have been developed to target KRAS, namely, KRAS plasma membrane association inhibitors, KRAS synthetic lethal interactors, KRAS downstream signaling pathways blockade, KRAS-mediated inflammation, and immunotherapy. One of the most promising strategies is the novel KRAS synthetic lethal interactors that specifically target the cysteine in the mutated KRASG12C through covalent irreversible binding and favor KRAS-GDP state over GTP. These alterations impair RAF binding and the activation of the signaling pathway, decreasing cell viability and increasing apoptosis of those cells harboring KRASG12C mutations.

Candidate Homo sapiens genes, from OCR of the figure and alias matching: GRB2, KRAS, FOXP3, CD4
